# DAPK3 (death associated protein kinase 3)

Organism: Homo sapiens
Source: Phospho.ELM

Substrates and sites (6):
- DAPK3 (death associated protein kinase 3): T180 AGNEFKNIFGTPEFVAPEIVN; T225 SPFLGETKQETLTNISAVNYD; T265 LLVKDPKRRMTIAQSLEHSWI; T299 GRKPERRRLKTTRLKEYTIKS; T306 RLKTTRLKEYTIKSHSSLPPN; S311 RLKEYTIKSHSSLPPNNSYAD; PMID 15611134
- MDM2 (MDM2 proto-oncogene): S166 PSTSSRRRAISETEENSDELS; PMID 15001356
- MYL9 (myosin light chain 9): T19 KTTKKRPQRATSNVFAMFDQS; S20 TTKKRPQRATSNVFAMFDQSQ; PMID 15096528, 10356987
- P68431: T12 ARTKQTARKSTGGKAPRKQLA; PMID 12560483
- PPP1R14A (protein phosphatase 1 regulatory inhibitor subunit 14A): S12 AAQRLGKRVLSKLQSPSRARG; PMID 11287002
- RPL13A (ribosomal protein L13a): S77 SRGPYHFRAPSRIFWRTVRGM; PMID 18995835
